Organism: Brevibacillus brevis (Bacillus brevis)

Member: Gramicidin S synthase 1, gene grsA, UniProt P0C062, EC 5.1.1.11
  L-phenylalanine + ATP + H2O = D-phenylalanine + AMP + diphosphate + H(+) [RHEA:20201]
  Cofactors: pantetheine 4'-phosphate
  Function: In the first step of peptide synthesis this enzyme activates phenylalanine and racemizes it to the D-isomer.
Member: Gramicidin S synthase 2, gene grsB, UniProt P0C064
  Cofactors: pantetheine 4'-phosphate
  Function: This protein is a multifunctional enzyme, able to activate and polymerize the amino acids Pro, Val, Orn and Leu. Activation sites for these AA consist of individual domains.

Pathway: gramicidin S biosynthesis (antibiotic biosynthesis) in Brevibacillus brevis (Bacillus brevis).
